Relations of Homo sapiens MTND4P23 in Comparative Toxicogenomics Database, through Pathway Commons

MTND4P23 is affected by cadmium dichloride [PMID 26472689].